MNXR204031: reaction in the MetaNetX namespace

Reaction: pentaglutamyl folate (MNXM73177) [side 1] = pentaglutamyl folate (MNXM73177) [side 2]
Mass and charge balanced. Transport between compartments.
Compounds:
- pentaglutamyl folate (MNXM73177; chebi:140748), C39H47N11O18, charge 0, SMILES NC1=NC(=O)C2=NC(CNC3=CC=C(C(=O)N[C@@H](CCC(=O)N[C@@H](CCC(=O)N[C@@H](CCC(=O)N[C@@H](CCC(=O)N[C@@H](CCC(=O)O)C(=O)O)C(=O)O)C(=O)O)C(=O)O)C(=O)O)C=C3)=CN=C2N1

The same reaction in each source database:
- VMH 5DHFtl: pentaglutamyl folate (DHF) [cytosol] => pentaglutamyl folate (DHF) [lysosome]
